Relations of Homo sapiens ZNF382 in Comparative Toxicogenomics Database, through Pathway Commons
Pathway Commons computed the links between genes from records about chemicals. Many just mean that two genes share a chemical or a treatment in the cited papers.

ZNF382 has its expression controlled by NOG [PMID 27188386].
ZNF382 is affected by (-)-epigallocatechin 3-gallate [PMID 22079256]; 5-aza-2'-deoxycytidine [PMID 21095227]; CGP 52608 [PMID 28238834]; Licochalcone B [PMID 33647349]; N-Nitrosopyrrolidine [PMID 32234424]; T-2 toxin [PMID 34581912]; aflatoxin B1 [PMID 32234424]; arsenite(3-) [PMID 23974009]; benzo[a]pyrene [PMID 27901495, 32234424]; cadmium atom [PMID 35301059]; dorsomorphin [PMID 27188386]; doxorubicin [PMID 29803840]; gold molecular entity [PMID 34973136]; nickel atom [PMID 23195993]; nickel sulfate [PMID 22714537]; p-chloromercuribenzoic acid [PMID 26272509, 27188386]; paracetamol [PMID 22230336]; phenylmercury acetate [PMID 26272509, 27188386]; potassium chromate [PMID 22079256]; sodium arsenite [PMID 22714537]; valproic acid [PMID 23179753, 24383497, 25192806, 25979313, 26272509, 27188386 and 1 more].
ZNF382 is in a complex with RORA.